Fatty acid elongation in Cricetulus griseus
Subsystem of iCHOv1_DG44, a genome-scale metabolic model of Cricetulus griseus. It holds 16 reactions and 4 genes.
The model file names no subsystems; reactions are grouped by the subsystem or pathway that their identifiers have in BiGG, VMH, KEGG or MetaCyc, so a group may be only a fragment of its pathway.

- Acetyl-ACP + 9 H+ + 3 Malonyl CoA + 6 NADPH → 3 CO2 + 3 CoA + 3 H2O + 6 NADP+ + Octanoyl-ACP (n-C8:0ACP) in the cytosol. Fatty acid biosynthesis (n-C8:0ACP), lumped reaction, encoded by Fasn.
- 3 H+ + Malonyl CoA + 2 NADPH + Octanoyl-ACP (n-C8:0ACP) → CO2 + CoA + Decanoyl-ACP (n-C10:0ACP) + H2O + 2 NADP+ in the cytosol. Fatty acid biosynthesis (n-C10:0ACP), encoded by Fasn.
- Decanoyl-ACP (n-C10:0ACP) + 3 H+ + Malonyl CoA + 2 NADPH → CO2 + CoA + Dodecanoyl-ACP (n-C12:0ACP) + H2O + 2 NADP+ in the cytosol. Fatty-acid biosynthesis (n-C12:0ACP), encoded by Fasn.
- Dodecanoyl-ACP (n-C12:0ACP) + 3 H+ + Malonyl CoA + 2 NADPH → CO2 + CoA + H2O + Myristoyl-ACP (n-C14:0ACP) + 2 NADP+ in the cytosol. Fatty-acid biosynthesis (n-C14:0ACP), encoded by Fasn.
- 3 H+ + Malonyl CoA + Myristoyl-ACP (n-C14:0ACP) + 2 NADPH → CO2 + CoA + H2O + 2 NADP+ + Palmitoyl-ACP (n-C16:0ACP) in the cytosol. Fatty-acid biosynthesis (n-C16:0ACP), encoded by Fasn.
- 3 H+ + Malonyl CoA + 2 NADPH + Palmitoyl-ACP (n-C16:0ACP) → CO2 + CoA + H2O + 2 NADP+ + Octadecanoyl-ACP (n-C18:0ACP) in the cytosol. Fatty-acid biosynthesis (n-C18:0ACP), encoded by Fasn.
- Acetyl-CoA + 20 H+ + 7 Malonyl CoA + 14 NADPH → 7 CO2 + 8 CoA + 6 H2O + Hexadecanoate (n-C16:0) + 14 NADP+ in the cytosol. B-ketoacyl synthetase (palmitate, n-C16:0) (EC 2.3.1.85, 2.3.1.41), encoded by Fasn.
- H+ + NADH + O2 + Palmitoyl-CoA (n-C16:0CoA) → 2 H2O + Hexadecenoyl-CoA (n-C16:1CoA) + NAD+ in the cytosol. Palmitoyl-CoA desaturase (n-C16:0CoA -> n-C16:1CoA), encoded by LOC100750890.
- H+ + Alpha-Linolenoyl-CoA + NADH + O2 → 2 H2O + NAD+ + Stearidonyl coenzyme A in the cytosol. Fatty acyl-CoA desaturase (n-C18:2CoA -> n-C18:3CoA), encoded by Fads2.
- H+ + NADH + O2 + Stearoyl-CoA (n-C18:0CoA) → 2 H2O + NAD+ + Octadecenoyl-CoA (n-C18:1CoA) in the cytosol. Stearoyl-CoA desaturase (n-C18:0CoA -> n-C18:1CoA), encoded by LOC100750890.
- H+ + NADH + O2 + Stearoyl-CoA (n-C18:0CoA) → 2 H2O + NAD+ + Vaccenyl coenzyme A in the cytosol. Stearoyl-CoA desaturase (n-C18:0CoA -> n-C18:1CoA), encoded by LOC100750890.
- H+ + NADH + O2 + Stearoyl-CoA (n-C18:0CoA) → 2 H2O + NAD+ + Trans-Octadec-2-enoyl-CoA in the cytosol. Stearoyl-CoA desaturase (n-C18:0CoA -> n-C18:1CoA), encoded by LOC100750890.
- Dihomo-gamma-linolenyl coenzyme A + H+ + NADH + O2 → C20:4-CoA + 2 H2O + NAD+ in the cytosol. Fatty acyl-CoA desaturase (n-C20:3CoA -> n-C20:4CoA), encoded by LOC100773095.
- Eicosatetranoyl coenzyme A + H+ + NADH + O2 → 2 H2O + NAD+ + Timnodonyl coenzyme A in the cytosol. Fatty acyl-CoA desaturase (n-C20:4CoA -> n-C20:5CoA), encoded by LOC100773095.
- Adrenyl coenzyme A + H+ + NADH + O2 → Docosa-4,7,10,13,16-pentaenoyl coenzyme A + 2 H2O + NAD+ in the peroxisome/glyoxysome. Fatty acyl-CoA desaturase (n-C22:4CoA -> n-C22:5CoA), no gene assigned.
- Clupanodonyl CoA + H+ + NADH + O2 → Cervonyl coenzyme A + 2 H2O + NAD+ in the peroxisome/glyoxysome. Fatty acyl-CoA desaturase (n-C22:5CoA -> n-C22:6CoA), no gene assigned.